Fatty acids and their role in type-2 diabetes (Review)
Fatty acids and their role in type-2 diabetes (Review). Shilpa S. Shetty, et al. Exp Ther Med. 2021 Jul;22(1):706. PMC8120551, F2

Effect of TGs and FFAs on the insulin signalling pathway. Elevated TG levels increase FFAs, which leads to accumulation of DAG and fatty acyl Co-A along with increased ROS. All of this together activates PKC, which interrupts the insulin signalling pathway (schematic created with BioRender.com). IRS, insulin receptor substrate; AS160, Akt substrate of 160 kDa; Glut-4, glucose transporter 4; FFA, free fatty acid; ROS, reactive oxygen species; P, phosphate; PKC, protein kinase C; DAG, diacylglycerol; Co-A, coenzyme A; FFA, free fatty acid.
